# The Tetraspanin (Tetraspanin) Family (TC 8.A.40)

Transporter Classification Database family. Class 8: Accessory Factors Involved in Transport; subclass 8.A: Auxiliary transport proteins. 42 transport systems.

8.A.40.1.1  CD81 (TAPA1, Tspan28) co-receptor of Hepatitis C Virus (HCV); 236 aas; it forms a heterodimer with SR-B1 (TC#9.B.39.1.3). Defects cause CVID6. It plays a role in hepatitis C entry via endocytosis (Farquhar et al., 2011), and also plays roles in immune and other physiological functions (Yeh and Klesius 2009). Sperm-egg interaction and fusion would not happen in mammals without tetraspanin superfamily members including protein CD81 (Jankovicova et al. 2016). Abnormal levels occur in plasma neuron-derived extracellular vesicles of early schizophrenia and other neurodevelopmental diseases (Goetzl et al. 2022). Tetraspanin CD81 serves as a functional entry factor for porcine circovirus type 2 infection (Li et al. 2025).
  Example: CD81 of Homo sapiens (P60033) [Animals]
  Protein: CD81 (P60033) - CD81 antigen - Homo sapiens (Human) - 4 TMS - Membrane / Multi-pass membrane protein
  Structures: 1G8Q, 1IV5, 3X0E, 5DFV, 5DFW, 5tcx, 5M2C, 5M33, 5M3D, 5M3T, 5M4R, 6EJG, 6EJM, 6EK2, 6U9S
  PMIDs: 1695320, 16554811, 15489334, 1860863, 11504738, 12970454, 12913001, 20237408, 21269460, 11226150, 12437138
  Pfam: PF00335

8.A.40.1.2  Tetraspanin-7 (Tspan-7; TALLA1; MXS1; TM4SF2) (Hemler, 2005). Defects in humans result in mental retardation, called x-linked type 58 (MRX58) (Hemler, 2005). Contains sphingolipid binding motifs (Björkholm et al. 2014). Tspan-7 is the target of autoantibodies and type I diabetes (McLaughlin et al. 2016). Tspan7 is an islet autoantigen involved in autoimmune type 1 diabetes and regulates beta-cell L-type Ca2+ channel activity (McLaughlin et al. 2022). It thereby regulates Ca2+-dependent exocytosis in beta-cells (McLaughlin et al. 2022).
  Example: Tspan-7 of Homo sapiens (P41732) [Animals]
  Protein: TSPAN7 (P41732) - Tetraspanin-7 - Homo sapiens (Human) - 4 TMS - Membrane / Multi-pass membrane protein
  PMIDs: 8420826, 14702039, 7768645, 10655063, 15489334, 20630051
  Pfam: PF00335

8.A.40.1.3  Peripherin-2 of 346 aas and 4 TMSs; Rod outer segment membrane protein; RDS; PRDH2. Causes retenal degeneration. Links rhodopsin (TC# 9.A.14.1.2) to a cyclic nucleotide-dependent channel (TC# 1.A.1.5.3) in the outer segments of rod photoreceptors. The G266D retinitis pigmentosa mutation in TMS4 of rhodopsin abolishes binding of peripherin-2 and prevents association with the CNGA1/CNGB1a subunits present in the complex (Becirovic et al. 2014).
  Example: Peripherin-2 of Homo sapiens (P23942) [Animals]
  Protein: PRPH2 (P23942) - Peripherin-2 - Homo sapiens (Human) - 4 TMS - Membrane / Multi-pass membrane protein
  PMIDs: 1679750, 14574404, 15489334, 8956033, 1749427, 1684223, 1427912, 8449524, 8485574, 8485576, 7519821, 8020945, 7493155, 7862413, 9338584, 9443872, 10627133, 14557182, 16024869, 16832026
  Pfam: PF00335

8.A.40.1.4  Late bloomer; facilitates synapse and cell junction formation
  Example: Late bloomer of Drosophila melanogaster (Q24188) [Animals]
  Protein: lbm (Q24188) - Protein late bloomer - Drosophila melanogaster (Fruit fly) - 4 TMS - Membrane / Multi-pass membrane protein
  PMIDs: 8596956, 10731132, 12537572, 12537569
  Pfam: PF00335

8.A.40.1.5  CD63 antigen-like tetraspanin. Involved in trafficking and transport regulation (Pols and Klumperman 2009).
  Example: CD63-like protein of Schistosoma mansoni (G4VD44) [Animals]
  Protein: G4VD44 - Cd63 antigen-like - Schistosoma mansoni (Blood fluke) - 4 TMS
  PMIDs: 19606141
  Pfam: PF00335

8.A.40.1.6  Tetraspannin, Tsp3A; involved in phagocytosis; engulfment.
  Example: Tsp3A of Drosophila melanogaster [Animals]
  Protein: Q9U1L0 - EG:BACR7C10.6 protein - Drosophila melanogaster (Fruit fly) - 4 TMS

8.A.40.1.7  Tetraspannin, Tsp42Fi
  Example: Tsp42Fi of Drosophila melanogaster [Animals]
  Protein: Tsp42Ei (Q7JZW3) - RE08220p - Drosophila melanogaster (Fruit fly) - 4 TMS

8.A.40.1.8  Tretraspanin-13. TSPAN-13 (NET6, TM4F13, UNC260,PRO296) specifically modulates the efficiency of coupling between voltage sensor activation and pore opening of the CaV2.2 α-subunit channel and accelerates the voltage-dependent activation and inactivation of the Ba2+ current through CaV2.2. TSPAN-13 may regulate CaV2.2 Ca2+ channel activity in defined synaptic membrane compartments and thereby influences transmitter release (Mallmann et al. 2013; Lacinova et al. 2020). The human ortholog is 96% identical to the mouse protein.
  Example: Tetraspanin-13 of Mus musculus [Animals]
  Protein: Tspan13 (Q9D8C2) - Tetraspanin-13 - Mus musculus (Mouse) - 4 TMS - Membrane / Multi-pass membrane protein

8.A.40.1.9  Tetraspanin 29 (TSPAN29; CD9 antigen; GIG2; leucocyte antigen MIC3) of 228 aas and 4 TMSs. Plays a role in mast cell chemotaxis (Hálová et al. 2013). Also required for egg-sperm interactions during cell-cell fusion (Sabetian et al. 2014). It is associated with integrins, which regulates different processes, such as sperm-egg fusion, platelet activation and aggregation, and cell adhesion (Ikeyama et al. 1993, Higginbottom et al. 2003, Nakazawa et al. 2008). In myoblasts, it associates with CD81 and PTGFRN and inhibits myotube fusion during muscle regeneration. In macrophages, it associates with CD81 and beta-1 and beta-2 integrins, to prevent macrophage fusion into multinucleated giant cells specialized in ingesting complement-opsonized large particles (Takeda et al. 2003).
  Example: Tetraspanin 29 of Homo sapiens [Animals]
  Protein: CD9 (P21926) - CD9 antigen - Homo sapiens (Human) - 4 TMS - Membrane / Multi-pass membrane protein
  Structures: 6K4J

8.A.40.1.10  Tetraspanin 10 (Haining et al., 2012).
  Example: Tetraspanin 10 of Homo sapiens [Animals]
  Protein: TSPAN10 (Q9H1Z9) - Tetraspanin-10 - Homo sapiens (Human) - 4 TMS - Membrane / Multi-pass membrane protein

8.A.40.1.11  Tetraspanin 33; penumbra (Haining et al. 2012).
  Example: Penumbra of Homo sapiens [Animals]
  Protein: TSPAN33 (Q86UF1) - Tetraspanin-33 - Homo sapiens (Human) - 4 TMS - Membrane / Multi-pass membrane protein

8.A.40.1.12  Catfish CD63 antigen tetraspanin of 237 aas (Yeh and Klesius 2010). Involved in trafficking and transport regulation (Pols and Klumperman 2009).
  Example: CD63 of Ictalurus punctatus (Channel catfish) (Silurus punctatus) [Animals]
  Protein: cd63 (C3W2Q6) - CD63 antigen - Ictalurus punctatus (Channel catfish) - 4 TMS

8.A.40.1.13  Uncharacterized protein of 221 aas and 4 TMSs.
  Example: UP of Danaus plexippus [Animals (insects)]
  Protein: G6DTR0 - Tetraspanin E118 - Danaus plexippus (Monarch butterfly) - 5 TMS

8.A.40.1.14  Uncharacterized protein of 219 aas and 4 TMSs.
  Example: UP of Galdieria sulphuraria [Algae]
  Protein: Gasu_55440 (M2XT95) - Uncharacterized protein - Galdieria sulphuraria (Red alga) - 4 TMS

8.A.40.1.15  The tetraspan 24 protein, TSPAN24 or CD151 of 254 aas and 4 TMSs in a 3 + 1 TM arrangement. It is essential for the proper assembly of the glomerular and tubular basement membranes in kidney, and also functions in egg-sperm interactions, possibly in cell-cell fusion, where oocyte CD151 interacts with CD49 in the sperm (Sabetian et al. 2014).
  Example: CD151 of Homo sapiens [Animals]
  Protein: CD151 (P48509) - CD151 antigen - Homo sapiens (Human) - 4 TMS - Membrane / Multi-pass membrane protein

8.A.40.1.16  Tetraspanin-3 (TSPAN3) of 253 aas and 4 TMSs in a 3+ 1 arrangement. Plays a role in myeloid leukemia and other cancers (Yang et al. 2016).
  Example: TSPAN3 of Homo sapiens
  Protein: TSPAN3 (O60637) - Tetraspanin-3 - Homo sapiens (Human) - 4 TMS - Membrane / Multi-pass membrane protein

8.A.40.1.17  Tetraspannin 15, TSPAN15 of 294 aas and 4 TMSs. Interacts with and regulates the targetting and activity of the sheddase, ADAM10 (TC# 8.A.77) (Prox et al. 2012).
  Example: TSPAN15 of Homo sapiens
  Protein: TSPAN15 (O95858) - Tetraspanin-15 - Homo sapiens (Human) - 4 TMS - Membrane / Multi-pass membrane protein

8.A.40.1.18  Human Leukocyte surface antigen CD53 of 219 aas and 4 TMSs (Halova and Draber 2016). CD53 mediates dyslipidemia and integrates inflammatory and metabolic signaling in hepatocytes (Higgins et al. 2022).
  Example: CD53 of Homo sapiens
  Protein: CD53 (P19397) - Leukocyte surface antigen CD53 - Homo sapiens (Human) - 4 TMS - Cell membrane
  Structures: 6WVG

8.A.40.1.19  Antigen CD63 of 238 aas and 4 TMSs. It functions as cell surface receptor, and plays a role in the activation of cellular signaling cascades. It also plays a role in intracellular and extracellular vesicular transport processes, and is required for normal trafficking that is essential for the development and maturation of melanocytes (van Niel et al. 2011; Lee et al. 2014). CD63 is on natural exosomes (cell derived extracellular vesicles), and it is highly enriched on the external surfaces of these membranes (Curley et al. 2020). Distinct scaffolds based on engineering of CD63 enable flexible engineering of the exosome surface for applications in disease-targeted drug delivery and therapy. CD63 proximal interacting proteins comprise the network of partners required for endocytic trafficking and extracellular vesicle cargo sorting, formation, and secretion (Cheerathodi et al. 2021). Climbazole and heparin undermine membrane-bound tetraspanin CD63 expression, significantly disrupted ALIX protein, and alter human carcinoma lung cell-derived extracellular vesicle formation (Ipinmoroti et al. 2023). CD63 also participates in extracellular vesicle loading and delivery (Bui et al. 2023); see also TC Family 1.F.4.
  Example: CD63 of Homo sapiens
  Protein: CD63 (P08962) - CD63 antigen - Homo sapiens (Human) - 4 TMS - Cell membrane / Multi-pass membrane protein

8.A.40.1.20  Tetraspanin-12, Tspan12, of 305 aas and 4 TMSs. Regulator of cell surface receptor signal transduction. Plays a central role in retinal vascularization by regulating norrin (NDP) signal transduction. Acts in concert with norrin (NDP) to promote FZD4 multimerization and subsequent activation of FZD4, leading to accumulation of beta-catenin (CTNNB1) and stimulation of LEF/TCF-mediated transcriptional programs (Lafleur et al. 2009). It activates ADAM10-dependent cleavage activity of amyloid precursor protein (APP) (Xu et al. 2009). The biology of tetraspanins and how they interact with APP processing pathways have been reviewed (Seipold and Saftig 2016).
  Example: Tspan12 of Homo sapiens
  Protein: TSPAN12 (O95859) - Tetraspanin-12 - Homo sapiens (Human) - 4 TMS - Cell membrane / Multi-pass membrane protein

8.A.40.1.21  Tetraspanin14 (Tspan14) of 270 aas and 4 TMSs. Interacts with disintegrin and metalloprotease 10 (ADAM10), a ubiquitously expressed transmembranemetalloprotease that cleaves the extracellular regions from its transmembrane substrates (Noy et al. 2016). ADAM10 is essential for embryonic development and is implicated in cancer, Alzheimer's disease, and inflammatory diseases. The tetraspanins are a superfamily of 33 four-transmembrane proteins in mammals, of which the TspanC8 subgroup (Tspan5, 10, 14, 15, 17, and 33) promote ADAM10 intracellular trafficking and enzymatic maturation (Jouannet et al. 2016).
  Example: TspanC8 of Homo sapiens
  Protein: TSPAN14 (Q8NG11) - Tetraspanin-14 - Homo sapiens (Human) - 4 TMS - Cell membrane / Multi-pass membrane protein

8.A.40.1.22  Tetraspan-9, Tspan9, of 239 aas and 4 TMSs. Plays a role in aggregation and secretion induced by the platelet collagen receptor, GPVI, despite normal surface GPVI expression levels. This is because Tspan9 plays a role in platelet activation by regulating GPVI membrane dynamics (Haining et al. 2017).
  Example: Tspan9 of Homo sapiens
  Protein: TSPAN9 (O75954) - Tetraspanin-9 - Homo sapiens (Human) - 4 TMS - Membrane / Multi-pass membrane protein

8.A.40.1.23  Tetraspannin, Tspan18 of 248 aas and 4 TMSs in a 3 + 1 arrangement. It is a regulator of Orai1, a store-operated Ca2+ channels in the plasma membrane which is critical to cell function. Orai1 loss causes severe immunodeficiency and developmental defects (Noy et al. 2018).
  Example: Tspan18 of Homo sapiens
  Protein: TSPAN18 (Q96SJ8) - Tetraspanin-18 - Homo sapiens (Human) - 4 TMS - Membrane / Multi-pass membrane protein

8.A.40.1.24  Uncharacterized protein of 258 aas and 4 TMSs
  Example: UP of Stentor coeruleus
  Protein: XP_021352937.1 - 23 kDa integral membrane protein-like - Mizuhopecten yessoensis - 4 TMS

8.A.40.2.1  Tetraspanin
  Example: Tetraspanin of Neurospora crassa (Q8J0D3) [Fungi]
  Protein: Q8J0D3 - Tetraspanin - Neurospora crassa - 4 TMS
  PMIDs: 12372414

8.A.40.2.2  Tetraspanin
  Example: Tetraspanin of Melampsora laricipopulina (F4S576) [Fungi]
  Protein: F4S576 - Putative uncharacterized protein - Melampsora larici-populina (strain 98AG31 / pathotype 3-4-7) (Poplar leaf rust fungus) - 4 TMS
  PMIDs: 21536894

8.A.40.2.3  Similar to tetraspanin
  Example: Tetraspanin homologue of Leptosphaeria maculans [Fungi]
  Protein: E4ZNM1 - Similar to tetraspanin - Leptosphaeria maculans (strain JN3 / isolate v23.1.3 / race Av1-4-5-6-7-8) (Blackleg fungus) - 4 TMS

8.A.40.3.1  Tetraspanin family protein of 390 aas and 4 TMSs in a 3 + 1 TMS arrangemet.
  Example: Tetraspanin of Tetrahymena thermophila [Ciliates]
  Protein: TTHERM_00160660 (Q22W66) - Tetraspanin family protein - Tetrahymena thermophila (strain SB210) - 5 TMS

8.A.40.3.2  Uncharacterized protein of 318 aas and 4 TMSs in a 3 + 1 TMS arrangement.
  Example: UP of Pseudocohnilembus persalinus
  Protein: KRX09878.1 - hypothetical protein PPERSA_03940 - Pseudocohnilembus persalinus - 4 TMS

8.A.40.3.3  Uncharacterized protein of 316 aas and 4 TMSs in a 3 + 1 TMS arrangement.
  Example: UP of Stentor coeruleus
  Protein: OMJ87516.1 - hypothetical protein SteCoe_10771 - Stentor coeruleus - 4 TMS

8.A.40.3.4  Uncharacterized protein showing sequence similarity with CD9, CD81, CD82 and CD151 of 332 aas and 4 TMSs in a 3 + 1 TMS arrangement.
  Example: UP of Stylonychia lemnae
  Protein: CDW76952.1 - UNKNOWN - Stylonychia lemnae

8.A.40.3.5  Uncharacterized protein of 396 aas and 4 TMSs in a 3 + 1 TMS arrangement.
  Example: UP of Halteria grandinella
  Protein: TNV78143.1 - hypothetical protein FGO68_gene1797 - Halteria grandinella - 4 TMS

8.A.40.4.1  Putative senescence-associated protein of 285 aas and 4 TMSs in a 3 + 1 TMS arrangement.
  Example: Putative senescence-associated protein of Oryza sativa [Plants]
  Protein: Q75IM5 - Putative senescence-associated protein - Oryza sativa subsp. japonica (Rice) - 3 TMS

8.A.40.4.2  Tetraspanin-10 of 284 aas and 4 TMSs (Boavida et al. 2013).
  Example: Tetraspanin-18 of Arabidopsis thaliana [Plants]
  Protein: TET10 (F4I214) - Tetraspanin-10 - Arabidopsis thaliana (Mouse-ear cress) - 3 TMS - Membrane / Multi-pass membrane protein

8.A.40.4.3  Tetraspanin-16 of 248 aas and 4 TMSs (Boavida et al. 2013).
  Example: Tetraspanin-16 of Arabidopsis thaliana [Plants]
  Protein: TET16 (Q5BQ04) - Tetraspanin-16 - Arabidopsis thaliana (Mouse-ear cress) - 3 TMS - Membrane / Multi-pass membrane protein

8.A.40.4.4  Tetraspanin-8-like protein of 270 aas and 4 putative TMSs. TETRASPANIN 8-1 from Phaseolus vulgaris plays a key role during mutualistic interactions (Parra-Aguilar et al. 2023).
  Example: 4 TMS protein of Camellia sinensis
  Substrates: molecule
  Protein: XP_028089329.1 - tetraspanin-8-like - Camellia sinensis - 4 TMS

8.A.40.5.1  Tetraspanin-20 of 281 aas and 4 TMSs (Boavida et al. 2013).
  Example: Tetraspanin-20 of Arabidopsis thaliana [Plants]
  Protein: TOM2AH1 (Q9SVU4) - Tetraspanin-20 - Arabidopsis thaliana (Mouse-ear cress) - 4 TMS - Membrane / Multi-pass membrane protein

8.A.40.5.2  Tetraspanin 18 of 270 aas and 4 TMSs (Boavida et al. 2013).
  Example: Tetraspanin-18 of Arabidopsis thaliana [Plants]
  Protein: TOM2AH2 (Q93XY5) - Tetraspanin-18 - Arabidopsis thaliana (Mouse-ear cress) - 4 TMS - Membrane / Multi-pass membrane protein

8.A.40.6.1  Tetraspanin-14 of 260 aas and 4 TMSs (Boavida et al. 2013).
  Example: Tetraspanin-14 of Arabidopsis thaliana [Plants]
  Protein: TET14 (Q58G33) - Tetraspanin-14 - Arabidopsis thaliana (Mouse-ear cress) - 3 TMS - Membrane / Multi-pass membrane protein

8.A.40.6.2  Tetraspanin-15 of 317 aas and 4 TMSs (Boavida et al. 2013).
  Example: Tetraspanin-15 of Arabidopsis thaliana [Plants]
  Protein: TET15 (Q1PDI1) - Tetraspanin-15 - Arabidopsis thaliana (Mouse-ear cress) - 4 TMS - Membrane / Multi-pass membrane protein

8.A.40.7.1  Uroplakin 1a (UPK1A or TSPAN21) of 258 aas and 4 TMSs in a 3 + 1 arrangement. Component of the asymmetric unit membrane (AUM), a highly specialized biomembrane elaborated by terminally differentiated urothelial cells. May play a role in normal bladder epithelial physiology, possibly in regulating membrane permeability of superficial umbrella cells (Chicote et al. 2017).
  Example: UPK1A of Homo sapiens
  Protein: UPK1A (O00322) - Uroplakin-1a - Homo sapiens (Human) - 4 TMS - Membrane / Multi-pass membrane protein

8.A.40.7.2  Uroplakin 1b, UPK1B of 260 aas and 4 TMSs in a 3 + 1 arrangement. Like UPK1A, it may be a component of the asymmetric unit membrane (AUM), a highly specialized biomembrane elaborated by terminally differentiated urothelial cells. May play an important role in normal bladder epithelial physiology, possibly in regulating membrane permeability of superficial umbrella cells (Chicote et al. 2017). Proper formation of helical bundles consisting of the 4 tetraspanin TMSs seems to be a prerequisite for UPIb to exit from the ER into the plasma membrane (Tu et al. 2006).
  Example: UKB1B of Homo sapiens
  Protein: UPK1B (O75841) - Uroplakin-1b - Homo sapiens (Human) - 4 TMS - Membrane / Multi-pass membrane protein